Pathway figure: An integrative study identifies KCNC2 as a novel predisposing factor for childhood obesity and the risk of diabetes in the Korean population
Paper: An integrative study identifies KCNC2 as a novel predisposing factor for childhood obesity and the risk of diabetes in the Korean population. Joo-Yeon Hwang, et al. Sci Rep. 2016;6:33043. PMC5022012, Figure 3
Text mining of the figure suggests these Homo sapiens genes: KCNQ2, CP, HSPA4, AP2M1, PRKACA, USP2, AR, TP73, ARNT2, ESRRG

Caption: All factors are based on molecular transport in IPA (p = 2.44e-09). Pink indicates previously established T2D-factors for three canonical pathways (i.e. insulin receptor signaling, leptin signaling in obesity, and type II diabetes mellitus signaling). Solid and dashed lines indicate direct and indirect interactions, respectively. The arrows indicate specific molecular relationships. Nodes are displayed by the functional classes of the gene product (square, cytokines; diamond, enzyme; circle in a circle, complex/group; triangle, kinase; rectangle, ligand-dependent nuclear receptor; dotted rectangle, ion channel; trapezium, transporter).
